Nebivolol Predicted Metabolism Pathway (SMP0174667, PW176345)

Organism: Homo sapiens
Category: Metabolic

Proteins:
Cytochrome P450 3A4 (CYP3A4, P08684)

Compounds and other labels in the diagram:
Liver; Nebivolol

Description:
Metabolites of sildenafil are predicted with biotransformer.

References:
PMID 35536252, PMID 11181494, PMID 3460094, PMID 3267210